Trichothecene biosynthesis in Fusarium pseudograminearum (Wheat and barley crown-rot fungus)

Class: Sesquiterpene biosynthesis

Member: Trichodiene synthase, gene TRI5, UniProt Q8NID7, EC 4.2.3.6
  (2E,6E)-farnesyl diphosphate = trichodiene + diphosphate [RHEA:12052]
